Organism: Chromohalobacter israelensis (strain ATCC BAA-138 / DSM 3043 / CIP 106854 / NCIMB 13768 / 1H11) (Chromohalobacter salexigens)

Sub-pathway: L-ectoine from L-aspartate 4-semialdehyde
Step 1 of 3: Diaminobutyrate--2-oxoglutarate transaminase, gene ectB (Csal_1877), UniProt Q9ZEU7, EC 2.6.1.76
  L-2,4-diaminobutanoate + 2-oxoglutarate = L-aspartate 4-semialdehyde + L-glutamate [RHEA:11160]
  Cofactors: pyridoxal 5'-phosphate
Step 2 of 3: L-2,4-diaminobutyric acid acetyltransferase, gene ectA (Csal_1876), UniProt Q9ZEU8, EC 2.3.1.178
  L-2,4-diaminobutanoate + acetyl-CoA = (2S)-4-acetamido-2-aminobutanoate + CoA + H(+) [RHEA:16901]
  Function: Catalyzes the acetylation of L-2,4-diaminobutyrate (DABA) to gamma-N-acetyl-alpha,gamma-diaminobutyric acid (ADABA) with acetyl coenzyme A.
Step 3 of 3: L-ectoine synthase, gene ectC (Csal_1878), UniProt Q9ZEU6, EC 4.2.1.108
  (2S)-4-acetamido-2-aminobutanoate = L-ectoine + H2O [RHEA:17281]
  Function: Catalyzes the circularization of gamma-N-acetyl-alpha,gamma-diaminobutyric acid (ADABA) to ectoine (1,4,5,6-tetrahydro-2-methyl-4-pyrimidine carboxylic acid), which is an excellent osmoprotectant.

Pathway: ectoine biosynthesis (amine and polyamine biosynthesis) in Chromohalobacter israelensis (strain ATCC BAA-138 / DSM 3043 / CIP 106854 / NCIMB 13768 / 1H11) (Chromohalobacter salexigens).
